Organism: Cricetulus griseus
Source: PhosphoSitePlus kinase-substrate dataset
Notation: residue and position, then seven residues on each side, with modifiable residues in lower case

Substrates (2):
- Adra1b (adrenoceptor alpha 1B): S400 GsLERSQsRKDsLDD (in vivo, cow kinase); S394 RPWTRGGsLERSQsR (in vivo, cow kinase)
- Pea15 (proliferation and apoptosis adaptor protein 15): S104 TKLTRIPsAKKYKDI (in vitro, human kinase)

Kinase: PRKCA (protein kinase C alpha)
